One subsystem of Curated model of A. baumannii ATCC 19606 (BioModels MODEL2406250008), a genome-scale metabolic model of Acinetobacter baumannii ATCC 19606 = CIP 70.34 = JCM 6841: 2 reactions and 2 genes.

1. ATP:sulfate adenylyltransferase, EC 2.7.7.4
   Sulfate + ATP → Diphosphate + Adenylyl sulfate  (cytoplasm)
   Genes: PROKKA_00264 and PROKKA_00263

2. ATP:adenylylsulfate 3'-phosphotransferase, EC 2.7.1.25
   Adenylyl sulfate + ATP → ADP + 3'-Phosphoadenylyl sulfate  (cytoplasm)

Subsystem: Purine metabolism; rn00920 Sulfur metabolism; rn01100 Metabolic pathways; rn01120 Microbial metabolism in diverse environments